A compound

[Properties]
  Formula: C7H15NO6PR

[Reactions]
  this compound + H2O <=> Aldehyde + sn-Glycero-3-phosphoethanolamine (R03415, EC 3.3.2.2)
  Acyl-CoA + this compound <=> CoA + O-1-Alk-1-enyl-2-acyl-sn-glycero-3-phosphoethanolamine (R04413, EC 2.3.1.121)
  O-1-Alk-1-enyl-2-acyl-sn-glycero-3-phosphoethanolamine + H2O <=> this compound + Carboxylate (R07379, EC 3.1.1.4)
  this compound + H2O <=> 1-(1-Alkenyl)-sn-glycerol + Ethanolamine phosphate (R07380, EC 3.1.4.-)
  this compound + H2O <=> 1-(1-Alkenyl)-sn-glycero-3-phosphate + Ethanolamine (R07388, EC 3.1.4.39)

[Pathways]
  Ether lipid metabolism (map00565)
  Metabolic pathways (map01100)

[Classification]
  Lipids > GP  Glycerophospholipids > GP02 Glycerophosphoethanolamines > GP0207 1Z-alkenylglycerophosphoethanolamines

This compound is 1-(1-Alkenyl)-sn-glycero-3-phosphoethanolamine.
KEGG compound C04635
Also called: 1-Alkenylglycerophosphoethanolamine

[Comment]
  Generic compound in reaction hierarchy

[Cross-references]
  PubChem: 7224
